Organism: Homo sapiens
Source: CollecTRI2
Regulator class: candidate transcription cofactor
Content: signed links from curated resources and from text mining of abstracts (ExTRI2); counts in brackets are statements of an increase or a decrease

Repressed targets (11):
- BMP1 (bone morphogenetic protein 1): ExTRI2; PMID 16882717
- CDKN2B (cyclin dependent kinase inhibitor 2B): ExTRI2; PMID 17035229
- ID1 (inhibitor of DNA binding 1): ExTRI2; PMID 21239611
- ID2 (inhibitor of DNA binding 2): ExTRI2; PMID 21239611
- ID3 (inhibitor of DNA binding 3): ExTRI2; PMID 21239611
- INSIG1 (insulin induced gene 1): ExTRI2; PMID 28527797
- KLK3 (kallikrein related peptidase 3): ExTRI2; PMID 16724108
- MYC (MYC proto-oncogene, bHLH transcription factor): ExTRI2 (0 up, 2 down); PMID 25893300
- NTF3 (neurotrophin 3): ExTRI2 (0 up, 2 down); PMID 34262056
- SMAD1 (SMAD family member 1): ExTRI2 (0 up, 2 down); PMID 16882717, 21239611
- TWIST1 (twist family bHLH transcription factor 1): ExTRI2; PMID 26975371

Targets with no sign in the literature, given a negative sign by the database's default rules (3):
- CDCA3 (cell division cycle associated 3): ExTRI2; PMID 24769477
- PRKDC (protein kinase, DNA-activated, catalytic subunit): ExTRI2; PMID 32764831
- PTK2 (protein tyrosine kinase 2): ExTRI2; PMID 34079082

Regulator: CTDSP1 (CTD small phosphatase 1)
